Pseudomonas quinolone signal PQS

Functional roles, each with the reactions it catalyses.

Indoleamine 2,3-dioxygenase (EC 1.13.11.52)
  O2 + L-Tryptophan => N-Formylkynurenine (rxn00478)
Tryptophan 2,3-dioxygenase (EC 1.13.11.11)
  O2 + L-Tryptophan => N-Formylkynurenine (rxn00478)
Kynurenine formamidase, bacterial (EC 3.5.1.9)
  H2O + N-Formylkynurenine => Formate + H+ + L-Kynurenine (rxn01437)
Anthranilate synthase, amidotransferase component (EC 4.1.3.27)
  NH3 + Chorismate => H2O + Pyruvate + H+ + Anthranilate (rxn00726)
  L-Glutamine + Chorismate => Pyruvate + L-Glutamate + H+ + Anthranilate (rxn00727)
  L-Glutamine + Chorismate <=> L-Glutamate + ADC (rxn01257)
Anthranilate synthase, aminase component (EC 4.1.3.27)
  NH3 + Chorismate => H2O + Pyruvate + H+ + Anthranilate (rxn00726)
  L-Glutamine + Chorismate => Pyruvate + L-Glutamate + H+ + Anthranilate (rxn00727)
Kynureninase (EC 3.7.1.3)
  H2O + 3-Hydroxy-L-kynurenine => L-Alanine + H+ + 3-Hydroxyanthranilate (rxn01930)

Class: Virulence